Pathway figure: Lysine and arginine biosynthetic pathway in SSA1-SG1
Paper: In silico prediction of candidate gene targets for the management of African cassava whitefly (Bemisia tabaci, SSA1-SG1), a key vector of viruses causing cassava brown streak disease. Tadeo Kaweesi, et al. PeerJ. 2024;12(NA). PMC10896082, F4
Text mining of the figure suggests these Homo sapiens genes: CREBBP, EIF4E, OPN1LW, PAG1, PCBP4, ASPSCR1, ARSD

Caption: Biosynthetic pathway for two essential amino acids (i) lysine comprising of asp-L (Aspartate), 4pasp (4-Phospho-L-aspartate), aspsa (L-Aspartate 4-semialdehyde), 23dhdp (2,3-Dihydrodipicolinate), thdp (2,3,4,5-Tetrahydrodipicolinate), s12a6o (N-Succinyl-2-L-amino-6-oxoheptanedioate), s126da (N-Succinyl-LL-2,6-diaminoheptanedioate), 26dap-LL (LL-2,6-Diaminoheptanedioate), 26dap-M (Meso-2,6-Diaminoheptanedioate) and (ii) Arginine with the following metabolites; gln-L (L-Glutamine), cbp (Carbamoyl phosphate), orn-L (L Ornithine), Citr-L (L-Citrulline) and argSuc (N(omega)-(L-Arginino)succinate). Reactions with asterisks (**) represent reaction mediated by horizontally transfered genes
